(E,E)-2,4-hexadien-1-ol + NADP(+) = (E,E)-2,4-hexadienal + NADPH + H(+)
Rhea reaction RHEA:58428

Left side:
- (E,E)-2,4-hexadien-1-ol [(2E,4E)-2,4-hexadien-1-ol]: CHEBI:142625; formula C6H10O, charge 0; SMILES C/C=C/C=C/CO
- NADP(+) [NADP(3−)]: CHEBI:58349; formula C21H25N7O17P3, charge -3; SMILES NC(=O)c1ccc[n+]([C@@H]2O[C@H](COP(=O)([O-])OP(=O)([O-])OC[C@H]3O[C@@H](n4cnc5c(N)ncnc54)[C@H](OP(=O)([O-])[O-])[C@@H]3O)[C@@H](O)[C@H]2O)c1
Right side:
- (E,E)-2,4-hexadienal: CHEBI:82334; formula C6H8O, charge 0; SMILES C/C=C/C=C/C=O
- NADPH [NADPH(4−)]: CHEBI:57783; formula C21H26N7O17P3, charge -4; SMILES NC(=O)C1=CN([C@@H]2O[C@H](COP(=O)([O-])OP(=O)([O-])OC[C@H]3O[C@@H](n4cnc5c(N)ncnc54)[C@H](OP(=O)([O-])[O-])[C@@H]3O)[C@@H](O)[C@H]2O)C=CC1
- H(+) [hydron]: CHEBI:15378; formula H, charge 1; SMILES [H+]
Reaction SMILES (left to right): C/C=C/C=C/CO.NC(=O)C1=CC=C[N+]([C@@H]2O[C@H](COP(=O)([O-])OP(=O)([O-])OC[C@H]3O[C@@H](N4C=NC5=C4N=CN=C5N)[C@H](OP(=O)([O-])[O-])[C@@H]3O)[C@@H](O)[C@H]2O)=C1>>[H]C(=O)/C=C/C=C/C.NC(=O)C1=CN([C@@H]2O[C@H](COP(=O)([O-])OP(=O)([O-])OC[C@H]3O[C@@H](N4C=NC5=C4N=CN=C5N)[C@H](OP(=O)([O-])[O-])[C@@H]3O)[C@@H](O)[C@H]2O)C=CC1.[H+]
Status: approved, chemically balanced.
Gene Ontology function: GO:0008106 alcohol dehydrogenase (NADP+) activity
Specific form of: a medium-chain primary fatty alcohol + NADP(+) = a medium-chain fatty aldehyde + NADPH + H(+) (RHEA:58364)

Enzymes curated in Swiss-Prot (8 proteins, 7 organisms):
- Homo sapiens (Human): AKR1B10, Aldo-keto reductase family 1 member B10 (O60218; physiological direction right-to-left; experimental; PMID:19563777); AKR1B1, Aldo-keto reductase family 1 member B1 (P15121; experimental; PMID:21329684)
- Bos taurus (Bovine): AKR1B1, Aldo-keto reductase family 1 member B1 (P16116; by similarity)
- Drosophila melanogaster (Fruit fly): Ar1, Aldo-keto reductase 1B (M9PF61; by similarity)
- Mus musculus (Mouse): Akr1b1, Aldo-keto reductase family 1 member B1 (P45376; by similarity)
- Oryctolagus cuniculus (Rabbit): AKR1B1, Aldo-keto reductase family 1 member B1 (P15122; by similarity)
- Rattus norvegicus (Rat): Akr1b1, Aldo-keto reductase family 1 member B1 (P07943; by similarity)
- Sus scrofa (Pig): AKR1B1, Aldo-keto reductase family 1 member B1 (P80276; by similarity)

Literature: PMID:19563777
